Glycolate biosynthesis in Yersinia pseudotuberculosis serotype I (strain IP32953)

Class: Organic acid metabolism

Sub-pathway: glycolate from 2-phosphoglycolate
Step 1 of 1: Phosphoglycolate phosphatase, gene YPTB3745, UniProt Q664M4, EC 3.1.3.18
  2-phosphoglycolate + H2O = glycolate + phosphate [RHEA:14369]
  Cofactors: Mg(2+), chloride
  Function: Specifically catalyzes the dephosphorylation of 2-phosphoglycolate. Is involved in the dissimilation of the intracellular 2-phosphoglycolate formed during the DNA repair of 3'-phosphoglycolate ends, a major class of DNA lesions induced by oxidative stress.
  Evidence for the pathway: by sequence model
